Rfx4: innate immunity interactions
Curated in InnateDB. Organism: Mus musculus.

- Rfx4 interacts with Irf8 (physical association; Rfx4 dna). chromatin immunoprecipitation array, macrophage, ascites, PMID 21731497